A biochemical reaction

Equation
Acetyl-[acyl-carrier protein] + Malonyl-[acyl-carrier protein] <=> Acetoacetyl-[acp] + CO2 + Acyl-carrier protein

Compounds
  CO2 (C00011, CO2)
  Acyl-carrier protein (C00229, HSR)
  Malonyl-[acyl-carrier protein] (C01209, C3H3O3SR)
  Acetyl-[acyl-carrier protein] (C03939, C2H3OSR)
  Acetoacetyl-[acp] (C05744, C4H5O2SR)

Substrate-product pairs
  Acyl-carrier protein / Acetyl-[acyl-carrier protein] (RC00039)
  Acetyl-[acyl-carrier protein] / Acetoacetyl-[acp] (RC02729)
  Malonyl-[acyl-carrier protein] / Acetoacetyl-[acp] (RC02888)

Pathways
  Fatty acid biosynthesis (map00061)
  Metabolic pathways (map01100)
  Fatty acid metabolism (map01212)

Modules
  Fatty acid biosynthesis, initiation (M00082)
  Fatty acid biosynthesis, elongation (M00083)

The reaction described above: acyl-[acyl-carrier-protein]:malonyl-[acyl-carrier-protein] C-acyltransferase (decarboxylating)
KEGG reaction R04355

Enzymes
  beta-ketoacyl-[acyl-carrier-protein] synthase II (EC 2.3.1.179)
  beta-ketoacyl-[acyl-carrier-protein] synthase I (EC 2.3.1.41)
  fatty-acid synthase system (EC 2.3.1.85)
  fatty-acyl-CoA synthase system (EC 2.3.1.86)
  (EC 2.3.1.-)

Orthologs
  3-oxoacyl-[acyl-carrier-protein] synthase I (fabB, K00647): E. coli fabB
  fatty acid synthase, animal type (FASN, K00665): human FASN
  fatty acid synthase subunit alpha, fungi type (FAS2, K00667): budding yeast FAS2
  3-oxoacyl-[acyl-carrier-protein] synthase II (fabF, OXSM, K09458): human OXSM; budding yeast CEM1; Arabidopsis FAB1, AT2G04540, KASI; E. coli fabF
  fatty acid synthase, bacteria type (fas, K11533)
